MMS19: pathway-derived functional interactions
Reactome functional interaction network. Organism: Homo sapiens.

- MMS19 acts on [catalysis] BRIP1, ERCC2, NUBP1, NUBP2, POLD1, RTEL1.
- MMS19 is acted on by [expression control] USF1.
- MMS19 is functionally linked, without direction, to [same complex] CIAO1, CIAO2B, CIAO3.